Troponin T, slow skeletal muscle (gene TNNT1, UniProt P13805, HMDBP08062, locus 19q13.4); also called Slow skeletal muscle troponin T, TnTs, sTnT

Organism: Homo sapiens
General function: Translation, ribosomal structure and biogenesis
Specific function: Troponin T is the tropomyosin-binding subunit of troponin, the thin filament regulatory complex which confers calcium-sensitivity to striated muscle actomyosin ATPase activity
Domains: Troponin (PF00992)

Pathways:
Acebutolol Action Pathway (SMP00296); Alprenolol Action Pathway (SMP00297); Amiodarone Action Pathway (SMP00665); Amlodipine Action Pathway (SMP00376); Arbutamine Action Pathway (SMP00664); Atenolol Action Pathway (SMP00298); Betaxolol Action Pathway (SMP00299); Bevantolol Action Pathway (SMP00668); Bisoprolol Action Pathway (SMP00300); Bopindolol Action Pathway (SMP00657); Bupranolol Action Pathway (SMP00670); Carteolol Action Pathway (SMP00658); Carvedilol Action Pathway (SMP00367); Diltiazem Action Pathway (SMP00359); Disopyramide Action Pathway (SMP00325); Dobutamine Action Pathway (SMP00662); Epinephrine Action Pathway (SMP00661); Esmolol Action Pathway (SMP00301); Felodipine Action Pathway (SMP00377); Flecainide Action Pathway (SMP00331); Fosphenytoin (Antiarrhythmic) Action Pathway (SMP00326); Ibutilide Action Pathway (SMP00332); Isoprenaline Action Pathway (SMP00663); Isradipine Action Pathway (SMP00378); Labetalol Action Pathway (SMP00368); Levobunolol Action Pathway (SMP00666); Lidocaine (Antiarrhythmic) Action Pathway (SMP00328); Metipranolol Action Pathway (SMP00667); Metoprolol Action Pathway (SMP00302); Mexiletine Action Pathway (SMP00329); Muscle/Heart Contraction (SMP00588); Nadolol Action Pathway (SMP00303); Nebivolol Action Pathway (SMP00366); Nifedipine Action Pathway (SMP00379); Nimodipine Action Pathway (SMP00380); Nisoldipine Action Pathway (SMP00381); Nitrendipine Action Pathway (SMP00382); Oxprenolol Action Pathway (SMP00304); Penbutolol Action Pathway (SMP00305); Phenytoin (Antiarrhythmic) Action Pathway (SMP00327); Pindolol Action Pathway (SMP00306); Practolol Action Pathway (SMP00669); Procainamide (Antiarrhythmic) Action Pathway (SMP00324); Propranolol Action Pathway (SMP00307); Quinidine Action Pathway (SMP00323); Sotalol Action Pathway (SMP00660); Timolol Action Pathway (SMP00659); Tocainide Action Pathway (SMP00330); Verapamil Action Pathway (SMP00375)

Associated metabolites:
Calcium

References:
PMID 15489334, PMID 17053785, PMID 2824479, PMID 8135831, PMID 10191089, PMID 8403232, PMID 10952871